Retinal <=> Metarhodopsin
KEGG reaction R02127

## Equation
Retinal <=> Metarhodopsin

## Compounds
  Retinal (C00376, C20H28O)
  Metarhodopsin (C05916, C20H28R)

## Substrate-product pairs
  Retinal / Metarhodopsin (RC01826)

## Pathways
  Retinol metabolism (map00830)

## Comment
  incomplete reaction
  non-enzymatic
